laromustine
Mus musculus, Comparative Toxicogenomics Database, MeSH C483604

Interactions in context:
- MGMT protein results in decreased susceptibility to laromustine analog (PMID 20654586)
